Caption: 5-HT signalling mechanism from enterochromaffin cells located within the lumen of the ileum.Top – Side view of the different layers that comprise the intestinal wall. The outer layer is the longitudinal muscle, followed by the myenteric plexus. A layer of circular muscle is next, followed by the submucosal plexus. The innermost layer is comprised of the mucosa where EC cells and epithelial cells are located along the villi. Bottom – Diagram of a single EC cell (centre) with two epithelial cells positioned either side. Steps 1–5 are the processes involved in 5-HT neurotransmission. The beginning of the synthesis pathway for 5-HT is represented by step 1, where 5-Hydroxytryptophan (5-HTP) is synthesised from tryptophan by the rate limiting enzyme tryptophan hydroxylase-1 (TpH-1). The synthesis of 5-HT from 5-HTP by the enzyme L-amino acid decarboxylase (L-AADC) is represented by step 2. The release of 5-HT into the extracellular matrix is represented by step 3, where it can bind to corresponding 5-HT receptors on intrinsic primary afferent neurons (IPANs) within the submucosal and myenteric plexus. The mechanism by which 5-HT is inactivated is represented by step 4, where 5-HT is transported into epithelial cells via the serotonin reuptake transporter (SERT). The final step in neurotransmission, represented by step 5 involves the metabolism of 5-HT into 5-hydroxyindole acetic acid (5-HIAA) by the enzyme monoamine oxidase A (MAOA).
Paper: Chromatographic analysis of age-related changes in mucosal serotonin transmission in the murine distal ileum. Leena Parmar, et al. Chem Cent J. 2012;6:31-31. PMC3483693, S1
Pathway figure: 5-HT signalling mechanism from enterochromaffin cells located within the lumen of the ileum.Top – Side view of the different layers that comprise the intestinal wall
